Ap5z1 mouse PMID:30930081
GO-CAM causal activity model. Organism: Mus musculus.

Activities:
1. activity of Ap5z1 [mutant phenotype: PMID 30930081]
   occurs in: corticospinal tract [PMID 30930081]
   is causally upstream of or within axon development [mutant phenotype: PMID 30930081]
2. activity of Ap5z1 [mutant phenotype: PMID 30930081]
   occurs in: fibroblast [PMID 30930081]
   is causally upstream of or within late endosome to Golgi transport [mutant phenotype: PMID 30930081]
3. activity of Ap5z1 [mutant phenotype: PMID 30930081]
   occurs in: fibroblast [PMID 30930081]
   is causally upstream of or within Golgi organization [mutant phenotype: PMID 30930081]
4. activity of Ap5z1 [mutant phenotype: PMID 30930081]
   is causally upstream of or within autophagy [mutant phenotype: PMID 30930081]
5. activity of Ap5z1 [mutant phenotype: PMID 30930081]
   is causally upstream of or within lysosomal protein catabolic process [mutant phenotype: PMID 30930081]
6. activity of Ap5z1 [mutant phenotype: PMID 30930081]
   is causally upstream of or within autophagosome assembly [mutant phenotype: PMID 30930081]

Gene products: Ap5z1